Organism: Homo sapiens
Source: Surfaceome, functional category of intercellular communication
Parent category: transporter

Members (9):
1. SLC12A1, SLC12A2, SLC12A3, SLC12A4, SLC12A5, SLC12A6, SLC12A7, SLC12A8, SLC12A9

Category: slc12